Pathway figure: Algorithm for the investigation of patients with elevated cardiac troponin concentrations in the context of an alternative acute illness
Paper: Assessment and classification of patients with myocardial injury and infarction in clinical practice. Andrew R Chapman, et al. Heart. 2017 Jan 1;103(1):10-18. PMC5299097, F3

Caption: Algorithm for the investigation of patients with elevated cardiac troponin concentrations in the context of an alternative acute illness. Change in cardiac troponin concentration on serial measurement is used to identify patients with acute and chronic myocardial injury. The definition of change in cardiac troponin will be dependent on the assay and should be consistent with the local pathway for the assessment of patients with an isolated presentation with suspected acute coronary syndrome. CAD, coronary artery disease.
